MetaCyc pathway: protein O-mannosylation I (yeast)

8 reactions in ModelSEED biochemistry, ordered through shared intermediates.

1. rxn44491 | unnamed reaction | GDP-mannose + Man-12-Man-12-Man-Proteins <=> GDP + H+
2. rxn44703 | unnamed reaction | GDP-mannose + Man-13-Man-12-Man-12-Man-Proteins <=> GDP + H+
3. rxn17495 | dolichyl-phosphate-mannose-protein mannosyltransferase | CPD-171 + General-Protein-Substrates <=> DOLICHOLP + O-D-MANNOSYL-PROTEIN | EC 2.4.1.109
4. rxn17615 | dolichyl-phosphate mannose synthase | GDP-mannose + DOLICHOLP <=> GDP + CPD-171 | EC 2.4.1.83
5. rxn32904 | - | CPD-171 [inside] <=> CPD-171 [outside]
6. rxn46652 | unnamed reaction | CPD-171 + Protein-L-serine-or-L-threonine <=> H+ + DOLICHOLP + O-D-MANNOSYL-PROTEIN | EC 2.4.1.109
7. rxn43362 | unnamed reaction | GDP-mannose + O-D-MANNOSYL-PROTEIN <=> GDP + H+ + Man-12-Man-Proteins
8. rxn42186 | unnamed reaction | GDP-mannose + Man-12-Man-Proteins <=> GDP + H+

Classes: Protein Glycosylation; Protein Modification; Glycan Biosynthesis; Macromolecule Modification; Glycan Pathways; Carbohydrate Biosynthesis